Drug: Indacaterol maleate (JAN/USAN)
KEGG drug D09319
Also called: Arcapta (TN)

Properties:
Formula: C24H28N2O3. C4H4O4
Exact mass: 508.2210
Mol weight: 508.56

Efficacy:
Bronchodilator, beta2-Adrenergic receptor agonist

Diseases:
Chronic obstructive pulmonary disease

Targets:
ADRB2

Pathways of the targets:
Calcium signaling pathway (hsa04020)
cAMP signaling pathway (hsa04024)
Neuroactive ligand-receptor interaction (hsa04080)

Metabolism:
Enzyme: CYP3A4
Transporter: ABCB1

Class:
Cardiovascular agent
DG01456  Adrenergic receptor agonist
DG01455  beta-Adrenergic receptor agonist
DG01452  beta2-Adrenergic receptor agonist
Metabolizing enzyme substrate
DG01633  CYP3A/CYP3A4 substrate
DG02913  CYP3A4 substrate
Transporter substrate
DG01665  ABCB1 substrate

Classification:
Anatomical Therapeutic Chemical (ATC) classification > R RESPIRATORY SYSTEM > R03 DRUGS FOR OBSTRUCTIVE AIRWAY DISEASES > R03A ADRENERGICS, INHALANTS > R03AC Selective beta-2-adrenoreceptor agonists > R03AC18 Indacaterol
Therapeutic category of drugs in Japan > 2  Agents affecting individual organs > 22  Respiratory organ agents > 225  Bronchodilators > 2259  Others
Drug groups > Cardiovascular agent > DG01456  Adrenergic receptor agonist > DG01455  beta-Adrenergic receptor agonist > DG01452  beta2-Adrenergic receptor agonist > DG01057  Indacaterol
Drug groups > Metabolizing enzyme substrate > DG01633  CYP3A/CYP3A4 substrate > DG02913  CYP3A4 substrate > DG01057  Indacaterol
Drug groups > Transporter substrate > DG01665  ABCB1 substrate > DG01057  Indacaterol
Target-based classification of drugs > G Protein-coupled receptors > Rhodopsin family > Adrenaline > ADRB2
New drug approvals in the USA [br08319.html] > New molecular entities and new therapeutic biological products
New drug approvals in Europe [br08329.html] > European public assessment reports (EPAR) authorised medicine
New drug approvals in Japan [br08318.html] > Drugs with new active ingredients
New drug approvals in the USA, Europe and Japan [br08328.html] > Approval dates by FDA, EMA and PMDA
Drug metabolizing enzymes and transporters [br08309.html] > Drug metabolizing enzymes
Drug metabolizing enzymes and transporters [br08309.html] > Drug transporters
Pharmacogenomic biomarkers [br08341.html] > Polymorphisms and mutations affecting drug response

Comment:
Phenethylamine derivative
Therapeutic category: 2259
ATC code: R03AC18
Chemical structure group: DG01057
Product (DG01057): D09319<JP>
Product (mixture): D10505<JP> D11862<JP>

Cross-references:
CAS: 753498-25-8
PubChem: 96025999
ChEBI: 68573
LigandBox: D09319
